Reaction: H(+) + 5-chloro-2-methyl-maleylacetate = 5-chloro-2-methyl-dienelactone + H2O
Mass and charge balanced.
Compounds:
- H(+) (MNXM1; mnx:PROTON), H, charge 1, SMILES [H+]
- 5-chloro-2-methyl-maleylacetate (MNXM8163; metacycM:CPD-10843), C7H5ClO5, charge -2, SMILES C/C(=C/C(=O)C(Cl)C(=O)[O-])C(=O)[O-]
- 5-chloro-2-methyl-dienelactone (MNXM8162; metacycM:CPD-10842), C7H4ClO4, charge -1, SMILES CC1=C/C(=C(/Cl)C(=O)[O-])OC1=O
- H2O (WATER; mnx:WATER), H2O, charge 0, SMILES [H]O[H]

The same reaction in each source database:
- MetaCyc: 5-chloro-2-methyl-dienelactone + H2O => 5-chloro-2-methyl-maleylacetate + H+
- ModelSEED: H2O + 5-chloro-2-methyl-dienelactone = H+ + 5-chloro-2-methyl-maleylacetate

Names: RXN-10104.c

Source identifiers: MetaCyc RXN-10104, ModelSEED rxn20858
MetaNetX MNXR116324
